Automatic matches of the figure's words to Homo sapiens gene names (unchecked): SMAD2, SMAD3, SMAD4, SIX1, DACH1

Caption: RDGN regulates TGF-β signaling transduction in tumor cells.Notes: TGF-β binds to TβR and activates SARA, which then recruits and activates intracellular SMAD2/3 protein. SMAD2/3 forms a heterodimer and enters into the nucleus with the assistance of SMAD4 protein. SMAD2/3/4 complex works as a transcription factor regulating the expression of targeted genes, which are associated with proliferation, CSCs’ expansion, EMT, and apoptosis of various cancers. SIX/EYA compound acts as an activator of above process, while DACH1 is an inhibitor of TGF-β signaling.Abbreviations: CSCs, cancer stem cells; EMT, epithelial–mesenchymal transition; RDGN, retinal determination gene network; SARA, SMAD anchor for receptor activation; TβR, TGF-β receptor.
Paper: The regulation of cytokine signaling by retinal determination gene network pathway in cancer. Xinhua Zheng, et al. Onco Targets Ther. 2018;11:6479-6487. PMC6177397, F2
Pathway figure: RDGN regulates TGFB signaling transduction in tumor cells.Notes: TGFB binds to TBR and activates SARA, which then recruits and activates intracellular SMAD2/3 protein
